Malondialdehyde
Epinephelus fuscoguttatus x Epinephelus lanceolatus, Comparative Toxicogenomics Database, MeSH D008315

Effects on cell and tissue processes:
- [[Cadmium Chloride results in increased abundance of Cadmium] which results in increased detection of oxidative stress] which results in increased abundance of Malondialdehyde, in Gills, Cells, Cultured (PMID 33396134)
